Transferred to 1.14.11.59
EC 1.14.20.2
Class: Oxidoreductases > Acting on paired donors, with incorporation or reduction of molecular oxygen > With 2-oxoglutarate as one donor, and the other dehydrogenated

## Comment
* Transferred entry: 2,4-dihydroxy-1,4-benzoxazin-3-one-glucoside dioxygenase. Now EC 1.14.11.59, 2,4-dihydroxy-1,4-benzoxazin-3-one-glucoside dioxygenase

## History
* EC 1.14.20.2 created 2012, deleted 2018
